Acebutolol hydrochloride
KEGG compound C07677

Properties:
  Formula: C18H28N2O4. HCl
  Exact mass: 372.1816
  Mol weight: 372.88

Comment:
  Same as: D00597

Cross-references:
  CAS: 34381-68-5
  PubChem: 9879
  NIKKAJI: J365.005G
